Source: MiMeDB, the Microbial Metabolites Database

Reactions (main precursor => main product):
β-L-fucopyranose => L-Fucose; enzyme: L-fucose mutarotase; found in 1 microbe, among them Escherichia coli; source PathBank
L-Fucose => beta-L-Fucopyranose; enzyme: L-fucose mutarotase; found in 56 microbes; source RHEA

Reaction type: Mutarotation